HDL and Cognition in Neurodegenerative Disorders
HDL and Cognition in Neurodegenerative Disorders. David A. Hottman, et al. Neurobiol Dis. ;72PA:22-36. PMC4252583, F3

ApoA-I is hypothesized to act on five major pathways to exert its neuroprotective effects pertinent to AD. (1) Cholesterol efflux pathway: ApoA-I in the brain promotes the cellular cholesterol efflux through ABCA1 and forms HDL-like particles. These particles are cleared by interacting with receptors such as SR-B1 by cells in the brain or through the BBB to peripheral circulation. (2) APP trafficking and processing pathway: ApoA-I-mediated increase in membrane fluidity may enhance α-secretase cleavage of APP at the cell membrane. Also, apoA-I binds to the extracellular domain of APP, which may prevent APP from undergoing the endocytic process, thereby inhibiting the access of β- and γ-secretases to APP and reducing the generation of Aβ. (3) Aβ clearance pathway: ApoA-I binds to Aβ and inhibits Aβ aggregation. ApoA-I/HDL in the brain can mediate the clearance of Aβ by local cells (e.g., astrocytes and microglia) through the scavenger receptor (e.g., SR-B1) and/or by crossing the BBB to the systemic circulation. (4) Anti-oxidation and anti-inflammation: ApoA-I/HDL possesses anti-oxidant and anti-inflammatory properties that are neuroprotective. (5) Signal transduction and synaptic plasticity: ApoA-I/HDL activates several kinases and increases the level of cAMP directly or indirectly through ABCA1 or SR-B1. These molecules play important roles in signaling pathways pertinent to synaptic function and memory formation. ABC, ATP-binding cassette transporter; ApoA-I, apolipoprotein A-I; Aβ, amyloid-β protein; APP, amyloid-β precursor protein; BBB, blood-brain barrier; cAMP, cyclic AMP; CE, cholesterol esters; eNOS, endothelial nitric oxide synthase; FC, unesterified free cholesterol; HDL, high-density lipoproteins; LCAT, lecithin cholesterol acyltransferase; PL, phospholipids; NO, nitric oxide; sAPPα, soluble N-terminal fragment of APP produced by α-secretase cleavage; 24S-HO-Chol, 24S-hydroxycholesterol; SR-B1, scavenger receptor B1.

Possible Homo sapiens genes, matched automatically to the figure's text: APOA1, LCAT, ABCA1
Possible Mus musculus genes, matched automatically to the figure's text: pl, fc, Lcat, Abca1
